Compound: Butyl acrylate
KEGG compound C10921

## Properties
- Formula: C7H12O2
- Exact mass: 128.0837
- Mol weight: 128.17

## Cross-references
- CAS: 141-32-2
- PubChem: 13104
- ChEBI: 3245
- J-GLOBAL: J2.535F
